MNXR136287: stearoyl-lipoteichoic acid synthesis (n=24), linked, unsubstituted

Reaction: 24 CMP (MNXM1103302) + Stearoyllipoteichoic acid (n=24), linked, unsubstituted (MNXM5933) = Diglucosyl-1,2 distearoylglycerol (MNXM6248) + 24 CDP-glycerol (MNXM740148)
Not balanced or not checked.
Compounds:
- CMP (MNXM1103302; chebi:60377), C9H12N3O8P, charge -2, SMILES NC1=NC(=O)N([C@@H]2O[C@H](COP(=O)([O-])[O-])[C@@H](O)[C@H]2O)C=C1
- Stearoyllipoteichoic acid (n=24), linked, unsubstituted (MNXM5933; seedM:cpd15748)
- Diglucosyl-1,2 distearoylglycerol (MNXM6248; seedM:cpd15730)
- CDP-glycerol (MNXM740148; chebi:58311), C12H19N3O13P2, charge -2, SMILES NC1=NC(=O)N([C@@H]2O[C@H](COP(=O)([O-])OP(=O)([O-])OC[C@H](O)CO)[C@@H](O)[C@H]2O)C=C1
EC numbers: 2.7.8.12 (teichoic acid poly(glycerol phosphate) polymerase)

The same reaction in each source database:
- ModelSEED rxn10291 (stearoyl-lipoteichoic acid synthesis (n=24), linked, unsubstituted): 24 CDPglycerol + Diglucosyl-1,2 distearoylglycerol = 24 CMP + 24 H+ + Stearoyllipoteichoic acid (n=24), linked, unsubstituted
